Regulon: HrsM regulon
Species: Desulfovibrio salexigens DSM 2638
Database: RegPrecise 3
Regulator family: LysR
Regulator locus tag: Desal_1213
Regulog: HrsM - Desulfovibrionales
Regulator type: Transcription factor
Size: 4 genes in 3 operons
Method: comparative genomics reconstruction; positions are relative to the first gene's start codon

Regulated operons:
- hrsM. Site: TATAGATATTTTCGATA at -28 (score 5.5). Genes: hrsM (Desal_1213): transcriptional regulator, LysR family.
- Desal_0898. Site: TATCGACTTTTTTGATA at -83 (score 4.7). Genes: Desal_0898: Alkyl hydroperoxide reductase protein C (EC 1.6.4.-).
- hysB-hysA. Site: TATTTGTTTTATCTATA at -160 (score 5.1). Genes: hysB (Desal_2050): periplasmic [NiFeSe] hydrogenase, small subunit; hysA (Desal_2049): periplasmic [NiFeSe] hydrogenase, large subunit, selenocysteine-containing.
